Organism: Homo sapiens
Source: PhosphoSitePlus regulatory sites

Modified sites with a known effect (3):
- K29 acetylation: GWLVDYGkLPPAPAP | function: molecular association, regulation | process: carcinogenesis, induced; cell growth, induced; apoptosis, inhibited; transcription, induced | other binding: DNA (induced) | note: Enhanced cell survival | PMID 21791614; 28473657
- K106 sumoylation: EAMASLLkKELEQME | function: molecular association, regulation; intracellular localization | process: cell differentiation, altered; chromatin organization, altered | protein binding: GCP2 (disrupted); PCNT (disrupted) | PMID 29326161
- K107 sumoylation: AMASLLKkELEQMED | function: molecular association, regulation; intracellular localization | process: cell differentiation, altered; chromatin organization, altered | protein binding: GCP2 (disrupted); PCNT (disrupted) | PMID 29326161

Protein: ATF5 (activating transcription factor 5)
Protein type: DNA-binding
UniProt: Q9Y2D1
